Cbr2, carbonyl reductase 2 (Mus musculus)
=========================================

Lipid-related gene in the LIPID MAPS Proteome Database (LMP000610). Gene ID 12409. UniProt P08074.

Synonyms: MLCR
Alternate names: carbonyl reductase [NADPH] 2; LCR; AP27; adipocyte protein P27; lung carbonyl reductase; NADPH-dependent carbonyl reductase 2
Map Location: 11 E2 11 84.47 cM
EC Number: 1.1.1.184
Catalytic Activity: R-CHOH-R' + NADP(+) = R-CO-R' + NADPH.
Function: May function in the pulmonary metabolism of endogenous carbonyl compounds, such as aliphatic aldehydes and ketones derived from lipid peroxidation, 3-ketosteroids and fatty aldehydes, as well as in xenobiotic metabolism. {ECO:0000269 PubMed:7705352}.
Induction: By glucocorticoids. Activated by fatty acids.
Similarity: Belongs to the short-chain dehydrogenases/reductases (SDR) family. {ECO:0000305}.
Subcellular Location: Mitochondrion matrix {ECO:0000269 PubMed:8040004}.
Subunit: Homotetramer. {ECO:0000269 PubMed:8805511}.
Tissue Specificity: Lung (ciliated cells, non-ciliated bronchiolar cells and type-II alveolar pneumocytes). Low expression in adipose tissue > testis = heart > kidney = spleen > brain = liver.
KEGG pathways: Arachidonic acid metabolism; Metabolic pathways; Metabolism of xenobiotics by cytochrome P450
GO function: carbonyl reductase (NADPH) activity (IDA); protein self-association (IDA)
GO process: NADH oxidation (TAS); protein tetramerization (IDA)
GO component: mitochondrion (IDA)
Domains: Glucose/ribitol dehydrogenase; NAD(P)-binding domain; Short-chain dehydrogenase/reductase SDR; Short-chain dehydrogenase/reductase, conserved site